Coenzyme A biosynthesis in Pseudoalteromonas atlantica (strain T6c / ATCC BAA-1087)

Class: Cofactor biosynthesis

Sub-pathway: CoA from (R)-pantothenate
Step 1 of 5: Type III pantothenate kinase, gene coaX (Patl_3997), UniProt Q15NP1, EC 2.7.1.33
  (R)-pantothenate + ATP = (R)-4'-phosphopantothenate + ADP + H(+) [RHEA:16373]
  Cofactors: NH4(+), K(+)
  Location: Cytoplasm
  Evidence for the pathway: by sequence model
Step 4 of 5: Phosphopantetheine adenylyltransferase, gene coaD (Patl_0053), UniProt Q15ZV3, EC 2.7.7.3
  (R)-4'-phosphopantetheine + ATP + H(+) = 3'-dephospho-CoA + diphosphate [RHEA:19801]
  Cofactors: Mg(2+)
  Location: Cytoplasm
  Evidence for the pathway: by sequence model
